MNXR105841: Y+LAT2 Utilized transport

Reaction: L-histidine [side 1] + Na(+) [side 2] + L-serine [side 2] = L-histidine [side 2] + Na(+) [side 1] + L-serine [side 1]
Mass and charge balanced. Transport between compartments.

The same reaction in each source database:
- BiGG r1930 (Y+LAT2 Utilized transport): Sodium [cytosol] + L-Serine [cytosol] + L-Histidine [extracellular] = L-Histidine [cytosol] + Sodium [extracellular] + L-Serine [extracellular]
- VMH r1930: Sodium [extracellular] + L-serine [extracellular] + L-histidine [cytosol] => Sodium [cytosol] + L-serine [cytosol] + L-histidine [extracellular]
